Caption: miRNA pathway and RNAi in cells targeted by small RNA-based therapies. (a) In healthy cells, (i) miRNA genes are expressed from genomic DNA, and (ii) the microprocessor complex processes the primary miRNA (pri-miRNA) into precursor miRNA (pre-miRNA), which is further exported to the cytoplasm. (iii) Dicer, in collaboration with TRBP (HIV-1 transactivating response RNA-binding protein), process the pre-miRNA into miRNA duplex, which is (iv) loaded into Argonaute (Ago) protein-containing complex. (v) One strand of the duplex, the ‘guide strand’, represses translation of mRNA by complementary binding affinity within the 3′ UTR of the mRNA. (b) Small RNAs, such as siRNA and shRNAs, can be delivered into cells via different described methods; (i) naked siRNA can be delivered locally by injection in a tissue, while (ii) RNA-structured aptamer molecules and (iii) antibody-protamine conjugated siRNAs can be used for cell-specific delivery. (iv) Small RNAs, including locked nucleic acid (LNA) oligos, can be incorporated into liposomal preparations. (iv-v) shRNA and other RNA-based tools (e.g. ribozymes and decoys) may be cloned into plasmids and viral vectors for promoter-base long-term expression. (vi) Following entry into the cytoplasm, small RNAs (vii) and lentivirus (viii) are released from endosomal compartments. (ix) Lentiviruses can be further integrated within the host genome and can be transcribed by the host machinery. (x) siRNA/shRNA delivery into diseased cells are also loaded into the Ago-containing protein complex to allow gene regulation of misregulated genes by RNA interference (xi).
Paper: RNAi and small interfering RNAs in human disease therapeutic applications. Monica R. Lares, et al. Trends Biotechnol. ;28(11):570-579. PMC2955826, F1
Pathway figure: miRNA pathway and RNAi in cells targeted by small RNA-based therapies
